PPP3R1 (protein phosphatase 3, regulatory subunit B, alpha)
Signalling relations curated in SPIKE. Organism: Homo sapiens.

- Member of: PPP3 (complex); PPP3 (Calcineurin) (complex)
- Downstream: PPP3R1 regulates (effect not stated) NFATC2 by dephosphorylation [Winslow 2006, PMID 16473827]
- Downstream: PPP3R1 regulates (effect not stated) NFATC1 by dephosphorylation [Winslow 2006, PMID 16473827]
- Interacts with: BCL2 [PMID 15757646]; PPIA (IP) [PMID 16189514]; PPP3CA (IP) [PMID 15865209, 16189514]; CALM3 (IP) [PMID 15757646]; FKBP1A (IP) [PMID 16189514]